Sammotsuogonto
KEGG drug D06969

Properties
- Component: Rehmannia root, Scutellaria root, Sophora root

Efficacy
- Antipyretic

Classification
- Therapeutic category of drugs in Japan > 5  Crude drugs and Chinese medicine formulations > 52  Traditional Chinese medicines > 520  Traditional Chinese medicines > 5200  Traditional Chinese medicines
- Classification of Japanese OTC drugs > Kampo preparations > 78 Kampo formulas (210 formulas)
- Risk category of Japanese OTC drugs > Second-class OTC drugs > TCM formulas > Sammotsuogonto
- Traditional Chinese Medicine in Japan > Formulas > Formulas for clearing heat > Formulas for clearing heat

Comment
- Therapeutic category: 5200
- Product: D06969<JP>

Cross-references
- PubChem: 51091311
